Organism: Epicoccum nigrum 40.3
Core enzymes: NR-PKS

Genes, in cluster order
- esp2 (QTA73095.1; 191 aa, -): DUF1993 protein Esp2
- esp3 (QTA73096.1; 2613 aa, -): polyketide synthase Esp3
- esp4 (QTA73097.1; 1036 aa, -): NRPS-like carboxylic acid reductase Esp4
- esp5 (QTA73098.1; 217 aa, -): hypothetical protein Esp5
- esp6 (QTA73099.1; 739 aa, -): FAD-dependent monooxygenase Esp6
- esp7 (QTA73100.1; 511 aa, -): cytochrome P450 monooxygenase Esp7
- esp8 (QTA73101.1; 433 aa, +): major facilitator superfamily transporter Esp8

References: PMID 32748904, doi:10.1039/d0cc03990j

The cluster makes epicospirocins (FunBGCs FBGC00645).